Equation: carnitine + NAD(+) = 3-dehydrocarnitine + NADH + H(+)
Left side:
- carnitine: CHEBI:17126; formula C7H15NO3, charge 0; SMILES C[N+](C)(C)CC(O)CC(=O)[O-]
- NAD(+) [NAD(1−)]: CHEBI:57540; formula C21H26N7O14P2, charge -1; SMILES NC(=O)c1ccc[n+]([C@@H]2O[C@H](COP(=O)([O-])OP(=O)([O-])OC[C@H]3O[C@@H](n4cnc5c(N)ncnc54)[C@H](O)[C@@H]3O)[C@@H](O)[C@H]2O)c1
Right side:
- 3-dehydrocarnitine: CHEBI:57885; formula C7H13NO3, charge 0; SMILES C[N+](C)(C)CC(=O)CC(=O)[O-]
- NADH [NADH(2−)]: CHEBI:57945; formula C21H27N7O14P2, charge -2; SMILES NC(=O)C1=CN([C@@H]2O[C@H](COP(=O)([O-])OP(=O)([O-])OC[C@H]3O[C@@H](n4cnc5c(N)ncnc54)[C@H](O)[C@@H]3O)[C@@H](O)[C@H]2O)C=CC1
- H(+) [hydron]: CHEBI:15378; formula H, charge 1; SMILES [H+]
Reaction SMILES (left to right): C[N+](C)(C)CC(O)CC(=O)[O-].NC(=O)C1=CC=C[N+]([C@@H]2O[C@H](COP(=O)([O-])OP(=O)([O-])OC[C@H]3O[C@@H](N4C=NC5=C4N=CN=C5N)[C@H](O)[C@@H]3O)[C@@H](O)[C@H]2O)=C1>>C[N+](C)(C)CC(=O)CC(=O)[O-].NC(=O)C1=CN([C@@H]2O[C@H](COP(=O)([O-])OP(=O)([O-])OC[C@H]3O[C@@H](N4C=NC5=C4N=CN=C5N)[C@H](O)[C@@H]3O)[C@@H](O)[C@H]2O)C=CC1.[H+]
Status: approved, chemically balanced.
General form of 2 reaction(s):
- (S)-carnitine + NAD(+) = 3-dehydrocarnitine + NADH + H(+) (RHEA:11556)
- (R)-carnitine + NAD(+) = 3-dehydrocarnitine + NADH + H(+) (RHEA:25330)

Enzymes curated in Swiss-Prot (17 proteins, 17 organisms):
- Pseudomonas aeruginosa (strain ATCC 15692 / DSM 22644 / CIP 104116 / JCM 14847 / LMG 12228 / 1C / PRS 101 / PAO1): cdhA (Q9HTH8; physiological direction left-to-right; experimental; PMID:24240508, PMID:4302217)
- Pseudomonas sp: Xt-cdh (D7URM0; physiological direction left-to-right; experimental; PMID:20530902)
- Rhizobium meliloti (strain 1021) (Ensifer meliloti) (Sinorhizobium meliloti): bcoE-bcoF (Q92NF5; physiological direction left-to-right; experimental; PMID:30670548)
- Rhizobium sp: Rs-cdh (D7UNT2; physiological direction left-to-right; experimental; PMID:20530902)
- Agrobacterium fabrum (strain C58 / ATCC 33970) (Agrobacterium tumefaciens (strain C58)): Atu5344 (Q7D3B2; by similarity)
- Bacillus cereus (strain ZK / E33L): hbd (Q4V182; by sequence model)
- Burkholderia mallei (strain ATCC 23344): BMAA0492 (Q62DG4; by sequence model)
- Burkholderia pseudomallei (strain K96243): BPSS0568 (Q63MT0; by sequence model)
- Mesorhizobium japonicum (strain LMG 29417 / CECT 9101 / MAFF 303099) (Mesorhizobium loti (strain MAFF 303099)): mlr5041 (Q98CR3; by sequence model)
- Nocardiopsis dassonvillei (strain ATCC 23218 / DSM 43111 / CIP 107115 / JCM 7437 / KCTC 9190 / NBRC 14626 / NCTC 10488 / NRRL B-5397 / IMRU 509) (Actinomadura dassonvillei): Ndas_1341 (D7B2S5; by sequence model)
- Oceanobacillus iheyensis (strain DSM 14371 / CIP 107618 / JCM 11309 / KCTC 3954 / HTE831): OB0997 (Q8CUW0; by sequence model)
- Pseudomonas putida (strain ATCC 47054 / DSM 6125 / CFBP 8728 / NCIMB 11950 / KT2440): lcdH (Q88R32; by sequence model)
- Pseudomonas syringae pv. syringae (strain B728a): Psyr_2918 (Q4ZSC0; by sequence model)
- Ruegeria pomeroyi (strain ATCC 700808 / DSM 15171 / DSS-3) (Silicibacter pomeroyi): SPO1436 (Q5LTH8; by similarity)
- Staphylococcus epidermidis (strain ATCC 12228 / FDA PCI 1200): SE_0220 (Q8CQB9; by sequence model)
- Streptomyces coelicolor (strain ATCC BAA-471 / A3(2) / M145): SCO6297 (Q93RX5; by sequence model)
- Streptomyces griseus subsp. griseus (strain JCM 4626 / CBS 651.72 / NBRC 13350 / KCC S-0626 / ISP 5235): SGR_6649 (B1VLT7; by sequence model)

Literature: PMID:4302217, PMID:4310279

Enzyme classification: EC 1.1.1.108, carnitine 3-dehydrogenase
Gene Ontology function: GO:0047728 carnitine 3-dehydrogenase activity
Cross-references: MetaCyc CARNITINE-3-DEHYDROGENASE-RXN; KEGG R02395
Rhea entry RHEA:19265.
